Manganese (part 1 of 3)
Mus musculus, Comparative Toxicogenomics Database, MeSH D008345

Manganese results in decreased expression of mRNA:
- Acat2, Cav1, Cxcl12, Maged2, Rab3d (PMID 23499988)
- Atp1a3, Mid1, Nr2f1, Pvalb (PMID 23976782)
- Hamp, Slc30a10, Slc40a1 (PMID 29020610)
- Slc1a2, Slc1a3 (PMID 28610743)
- Cav3 (PMID 23597857)
- Dusp1 (PMID 20589745)
- Ogg1 (PMID 22641096)

Manganese results in increased expression of mRNA:
- Ddit3, Gadd45a, Parp14, Tfrc, Usp18 (PMID 23499988)
- Il6, Slc39a14 (PMID 17065364)
- Lrrk2, Tnf (PMID 38857675)
- Chd7 (PMID 26586927)
- Fibin (PMID 21615908)
- Gfap (PMID 23832297)
- Hmox1 (PMID 11181820)
- Nos2 (PMID 16168523)

Manganese results in decreased expression of protein:
- Cav1, Cav3 (PMID 23597857)
- Slc1a2, Slc1a3 (PMID 28610743)
- Bdnf (PMID 25099302)
- Dusp1 (PMID 20589745)
- Nr4a2 (PMID 38563506)
- Ubqln1 (PMID 22191580)

Manganese affects the expression of protein:
- Ccna1, Ccnd1, Cdk2, Cdkn1b, Cdkn1c, E2f1, Mcm5, Pcna (PMID 38563506)

Manganese results in increased expression of protein:
- Il6, Saa1 (PMID 17065364)
- Lrrk2, Sp1 (PMID 38857675)
- Gfap (PMID 23832297)
- Nefl (PMID 22191580)
- Nos2 (PMID 16168523)

Manganese results in increased methylation of promoter:
- Atp1a3, Mid1, Nr2f1, Pvalb (PMID 23976782)

Manganese deficiency results in decreased expression of protein:
- Ddah1, Glud1 (PMID 21312047)

Manganese affects the expression of mRNA:
- Mcm5, Pcna (PMID 38563506)

Manganese results in increased activity of protein:
- Nnmt (PMID 22249857)
- Sod2 (PMID 18317567)

Manganese deficiency results in increased expression of protein:
- Sod2, Vdac1 (PMID 21312047)

Manganese results in decreased methylation of gene:
- Chd7 (PMID 26586927)

Manganese results in decreased activity of protein:
- Eno1 (PMID 22191580)

Manganese results in decreased phosphorylation of protein:
- Map2k4 (PMID 20589745)

Manganese results in increased stability of protein:
- Prnp (PMID 20176619)

Manganese results in increased secretion of protein:
- Tnf (PMID 38857675)

Interactions in context:
- [manganese chloride results in increased abundance of Manganese] which results in decreased activity of ACHE protein (PMID 32445656)
- [manganese chloride results in increased abundance of Manganese] which results in increased activity of ACHE protein (PMID 30738988)
- [manganese chloride results in increased abundance of Manganese] which results in increased expression of ACHE mRNA alternative form (PMID 30738988)
- benzyloxycarbonylvalyl-alanyl-aspartyl fluoromethyl ketone inhibits the reaction [[manganese chloride results in increased abundance of Manganese] which results in decreased phosphorylation of AKT1 protein] (PMID 31676349)
- [manganese chloride results in increased abundance of Manganese] which results in decreased phosphorylation of AKT1 protein (PMID 31676349)
- [manganese chloride results in increased abundance of Manganese] which results in decreased expression of ANP32A mRNA (PMID 35690225)
- [manganese chloride results in increased abundance of Manganese] which results in increased expression of ARG1 mRNA (PMID 34018660)
- [manganese chloride results in increased abundance of Manganese] which results in increased expression of ATP1A2 protein (PMID 37598760)
- [manganese chloride results in increased abundance of Manganese] which affects the expression of ATP1A3 protein (PMID 37598760)
- [manganese chloride results in increased abundance of Manganese] which results in decreased expression of ATP6V1H mRNA (PMID 31690173)
- U 0126 inhibits the reaction [[manganese chloride results in increased abundance of Manganese] which results in decreased expression of ATP6V1H mRNA] (PMID 31690173)
- benzyloxycarbonylvalyl-alanyl-aspartyl fluoromethyl ketone inhibits the reaction [[manganese chloride results in increased abundance of Manganese] which results in increased expression of BAX protein] (PMID 31676349)
- [manganese chloride results in increased abundance of Manganese] which results in increased expression of BAX protein (PMID 31676349, 35690225)
- [manganese chloride results in increased abundance of Manganese] which results in decreased expression of BCL2 protein (PMID 31676349)
- Antioxidants inhibits the reaction [Manganese results in increased expression of BNIP3 protein] (PMID 19442826)
- [manganese chloride results in increased abundance of Manganese] which results in increased cleavage of CASP3 protein (PMID 31676349)
- CAT protein inhibits the reaction [[[PRNP protein binds to Manganese] which co-treated with Hydrogen Peroxide] results in increased cleavage of [PRNP protein binds to PRNP protein]] (PMID 16595185)
- [manganese chloride results in increased abundance of Manganese] which results in decreased activity of CAT protein (PMID 32445656)
- Melatonin affects the reaction [Manganese affects the expression of CCNA1 protein] (PMID 38563506)
- NR4A2 protein affects the reaction [Manganese affects the expression of CCNA1 protein] (PMID 38563506)
- NR4A2 protein affects the reaction [Melatonin affects the reaction [Manganese affects the expression of CCNA1 protein]] (PMID 38563506)
- [manganese chloride results in increased abundance of Manganese] which results in decreased expression of CCNB1 mRNA (PMID 34822792)
- [manganese chloride results in increased abundance of Manganese] which results in decreased expression of CCNB1 protein (PMID 34822792)
- [manganese chloride results in increased abundance of Manganese] which results in decreased expression of CCNB2 mRNA (PMID 34822792)
- [manganese chloride results in increased abundance of Manganese] which results in decreased expression of CCNB2 protein (PMID 34822792)
- YTHDC2 protein inhibits the reaction [[manganese chloride results in increased abundance of Manganese] which results in decreased expression of CCNB2 mRNA] (PMID 34822792)
- YTHDC2 protein inhibits the reaction [[manganese chloride results in increased abundance of Manganese] which results in decreased expression of CCNB2 protein] (PMID 34822792)
- Melatonin affects the reaction [Manganese affects the expression of CCND1 protein] (PMID 38563506)
- NR4A2 protein affects the reaction [Manganese affects the expression of CCND1 protein] (PMID 38563506)
- NR4A2 protein affects the reaction [Melatonin affects the reaction [Manganese affects the expression of CCND1 protein]] (PMID 38563506)
- Melatonin affects the reaction [Manganese affects the expression of CDK2 protein] (PMID 38563506)
- NR4A2 protein affects the reaction [Manganese affects the expression of CDK2 protein] (PMID 38563506)
- NR4A2 protein affects the reaction [Melatonin affects the reaction [Manganese affects the expression of CDK2 protein]] (PMID 38563506)
- Melatonin affects the reaction [Manganese affects the expression of CDKN1B protein] (PMID 38563506)
- NR4A2 protein affects the reaction [Manganese affects the expression of CDKN1B protein] (PMID 38563506)
- NR4A2 protein affects the reaction [Melatonin affects the reaction [Manganese affects the expression of CDKN1B protein]] (PMID 38563506)
- Melatonin affects the reaction [Manganese affects the expression of CDKN1C protein] (PMID 38563506)
- NR4A2 protein affects the reaction [Manganese affects the expression of CDKN1C protein] (PMID 38563506)
- NR4A2 protein affects the reaction [Melatonin affects the reaction [Manganese affects the expression of CDKN1C protein]] (PMID 38563506)
- [manganese chloride results in increased abundance of Manganese] which results in decreased activity of CHAT protein (PMID 30738988)
- [manganese chloride results in increased abundance of Manganese] which results in increased expression of CHMP4B protein (PMID 35690225)
- [manganese chloride results in increased abundance of Manganese] which results in decreased expression of CLDND1 mRNA (PMID 35690225)
- CLN6 gene mutant form results in increased abundance of Manganese (PMID 23789114)
- benzyloxycarbonylvalyl-alanyl-aspartyl fluoromethyl ketone inhibits the reaction [[manganese chloride results in increased abundance of Manganese] which results in decreased phosphorylation of CREB1 protein] (PMID 31676349)
- [manganese chloride results in increased abundance of Manganese] which results in decreased phosphorylation of CREB1 protein (PMID 31676349)
- [manganese chloride results in increased abundance of Manganese] which results in increased phosphorylation of CREB1 protein (PMID 30951808)
- [manganese chloride results in increased abundance of Manganese] which results in decreased activity of CTSD protein (PMID 31690173)
- Paroxetine inhibits the reaction [Manganese deficiency results in decreased expression of DDAH1 protein] (PMID 21312047)
- [Manganese co-treated with Lipopolysaccharides] results in decreased expression of DUSP1 mRNA (PMID 20589745)
- [Manganese co-treated with Lipopolysaccharides] results in decreased expression of DUSP1 protein (PMID 20589745)
- Melatonin affects the reaction [Manganese affects the expression of E2F1 protein] (PMID 38563506)
- NR4A2 protein affects the reaction [Manganese affects the expression of E2F1 protein] (PMID 38563506)
- NR4A2 protein affects the reaction [Melatonin affects the reaction [Manganese affects the expression of E2F1 protein]] (PMID 38563506)
- Paroxetine inhibits the reaction [Manganese deficiency results in decreased expression of GLUD1 protein] (PMID 21312047)
- [manganese chloride results in increased abundance of Manganese] which results in decreased activity of GSR protein (PMID 32445656)
- [manganese chloride results in increased abundance of Manganese] promotes the reaction [Ethanol results in decreased expression of HAMP protein] (PMID 34590183)
- [manganese chloride results in increased abundance of Manganese] which results in decreased expression of HAMP protein (PMID 34590183)
- [manganese chloride results in increased abundance of Manganese] which results in decreased expression of HEXD mRNA (PMID 35690225)
- HFE protein affects the abundance of Manganese (PMID 18317567)
- [[manganese chloride results in increased abundance of Manganese] which co-treated with Ethanol] results in increased expression of HIF1A protein (PMID 34590183)
- [manganese chloride results in increased abundance of Manganese] which results in increased expression of HIF1A protein (PMID 34590183)
- HTT gene mutant form results in decreased abundance of Manganese (PMID 19845833)
- HTT gene mutant form results in decreased susceptibility to Manganese (PMID 19845833)
- HTT protein mutant form inhibits the reaction [Manganese results in decreased expression of UBQLN1 protein] (PMID 22191580)
- HTT protein mutant form inhibits the reaction [Manganese results in increased expression of NEFL protein] (PMID 22191580)
- HTT protein mutant form results in decreased uptake of Manganese (PMID 20547568)
- Manganese inhibits the reaction [HTT protein mutant form affects the expression of SAE1 protein] (PMID 22191580)
- [manganese chloride results in increased abundance of Manganese] which results in decreased expression of IDH3G mRNA (PMID 35690225)
- Manganese promotes the reaction [TNF protein co-treated with and results in increased chemical synthesis of IFNG protein co-treated with and results in increased chemical synthesis of Nitric Oxide] (PMID 16168523)
- Manganese promotes the reaction [TNF protein co-treated with and results in increased expression of IFNG protein co-treated with and results in increased expression of NOS2 mRNA] (PMID 16168523)
- Manganese promotes the reaction [TNF protein co-treated with and results in increased expression of IFNG protein co-treated with and results in increased expression of NOS2 protein] (PMID 16168523)
- Manganese promotes the reaction [[TNF protein co-treated with IFNG protein] promotes the reaction [NOS2 protein results in increased chemical synthesis of Nitric Oxide]] (PMID 16168523)
- NFKBIA protein affects the reaction [Manganese promotes the reaction [TNF protein co-treated with and results in increased chemical synthesis of IFNG protein co-treated with and results in increased chemical synthesis of Nitric Oxide]] (PMID 16168523)
- NFKBIA protein affects the reaction [Manganese promotes the reaction [TNF protein co-treated with and results in increased expression of IFNG protein co-treated with and results in increased expression of NOS2 mRNA]] (PMID 16168523)
- NFKBIA protein affects the reaction [Manganese promotes the reaction [TNF protein co-treated with and results in increased expression of IFNG protein co-treated with and results in increased expression of NOS2 protein]] (PMID 16168523)
- IKBKB gene mutant form results in increased susceptibility to [manganese chloride results in increased abundance of Manganese] (PMID 32692843)
- [manganese chloride results in increased abundance of Manganese] which results in increased expression of IL1B mRNA (PMID 34018660)
- [manganese chloride results in increased abundance of Manganese] which results in increased expression of IL1B protein (PMID 34018660)
- [manganese chloride results in increased abundance of Manganese] which results in increased expression of IL4 mRNA (PMID 34018660)
- [manganese chloride results in increased abundance of Manganese] which results in increased expression of IL4 protein (PMID 34018660)
- [manganese chloride results in increased abundance of Manganese] which results in increased expression of IL6 mRNA (PMID 34018660)
- [manganese chloride results in increased abundance of Manganese] which results in increased expression of IL6 protein (PMID 34018660)
- [Manganese co-treated with Lipopolysaccharides] results in increased expression of IL6 mRNA (PMID 20589745)
- [Copper co-treated with Lead co-treated with Cadmium co-treated with Zinc co-treated with Mercury co-treated with Chromium co-treated with Manganese co-treated with Nickel] results in increased expression of JUN protein (PMID 28035397)
- KCNJ11 protein affects the reaction [[Manganese co-treated with Dobutamine] results in increased abundance of Calcium] (PMID 17189350)
- [manganese chloride results in increased abundance of Manganese] which results in decreased expression of LAMP1 mRNA (PMID 31690173)
- [manganese chloride results in increased abundance of Manganese] which results in decreased expression of LAMP1 protein (PMID 31690173)
- U 0126 inhibits the reaction [[manganese chloride results in increased abundance of Manganese] which results in decreased expression of LAMP1 mRNA] (PMID 31690173)
- U 0126 inhibits the reaction [[manganese chloride results in increased abundance of Manganese] which results in decreased expression of LAMP1 protein] (PMID 31690173)
- [manganese chloride results in increased abundance of Manganese] which results in decreased expression of LAMP2 protein (PMID 31690173)
- Estradiol inhibits the reaction [Manganese results in increased expression of LRRK2 mRNA] (PMID 38857675)
- Estradiol inhibits the reaction [Manganese results in increased expression of LRRK2 protein] (PMID 38857675)
- mithramycin A inhibits the reaction [Manganese results in increased expression of LRRK2 mRNA] (PMID 38857675)
- mithramycin A inhibits the reaction [Manganese results in increased expression of LRRK2 protein] (PMID 38857675)
- [manganese chloride results in increased abundance of Manganese] which results in decreased expression of LSM2 mRNA (PMID 35690225)
- [manganese chloride results in increased abundance of Manganese] which results in decreased expression of MAP1LC3B mRNA (PMID 31690173)
- U 0126 inhibits the reaction [[manganese chloride results in increased abundance of Manganese] which results in decreased expression of MAP1LC3B mRNA] (PMID 31690173)
- Lipopolysaccharides promotes the reaction [Manganese results in increased activity of MAP2K4 protein] (PMID 20589745)
- [Manganese co-treated with Lipopolysaccharides] results in increased activity of and results in increased phosphorylation of MAP2K4 protein (PMID 20589745)
- Manganese promotes the reaction [Lipopolysaccharides results in increased activity of MAP2K4 protein] (PMID 20589745)
- Manganese results in increased activity of and results in increased phosphorylation of MAP2K4 protein (PMID 20589745)
- benzyloxycarbonylvalyl-alanyl-aspartyl fluoromethyl ketone inhibits the reaction [[manganese chloride results in increased abundance of Manganese] which results in decreased phosphorylation of MAPK1 protein] (PMID 31676349)
- [manganese chloride results in increased abundance of Manganese] which results in decreased phosphorylation of MAPK1 protein (PMID 31676349)
- [manganese chloride results in increased abundance of Manganese] which results in increased phosphorylation of MAPK1 protein (PMID 31690173)
- U 0126 inhibits the reaction [[manganese chloride results in increased abundance of Manganese] which results in increased phosphorylation of MAPK1 protein] (PMID 31690173)
- benzyloxycarbonylvalyl-alanyl-aspartyl fluoromethyl ketone inhibits the reaction [[manganese chloride results in increased abundance of Manganese] which results in decreased phosphorylation of MAPK3 protein] (PMID 31676349)
- [manganese chloride results in increased abundance of Manganese] which results in decreased phosphorylation of MAPK3 protein (PMID 31676349)
- [manganese chloride results in increased abundance of Manganese] which results in increased phosphorylation of MAPK3 protein (PMID 31690173)
- U 0126 inhibits the reaction [[manganese chloride results in increased abundance of Manganese] which results in increased phosphorylation of MAPK3 protein] (PMID 31690173)
- Melatonin affects the reaction [Manganese affects the expression of MCM5 mRNA] (PMID 38563506)
- Melatonin affects the reaction [Manganese affects the expression of MCM5 protein] (PMID 38563506)
- NR4A2 protein affects the reaction [Manganese affects the expression of MCM5 mRNA] (PMID 38563506)
- NR4A2 protein affects the reaction [Manganese affects the expression of MCM5 protein] (PMID 38563506)
- NR4A2 protein affects the reaction [Melatonin affects the reaction [Manganese affects the expression of MCM5 mRNA]] (PMID 38563506)
- NR4A2 protein affects the reaction [Melatonin affects the reaction [Manganese affects the expression of MCM5 protein]] (PMID 38563506)
- [manganese chloride results in increased abundance of Manganese] which results in decreased expression of MDH1 mRNA (PMID 35690225)
- [MT1 protein affects the susceptibility to 3,4,5,3',4'-pentachlorobiphenyl] which results in decreased abundance of Manganese (PMID 26770886)
- [MT2 protein affects the susceptibility to 3,4,5,3',4'-pentachlorobiphenyl] which results in decreased abundance of Manganese (PMID 26770886)
- [manganese chloride results in increased abundance of Manganese] which results in decreased expression of MTCH2 mRNA (PMID 35690225)
- [NFE2L2 gene mutant form results in increased susceptibility to Maneb] which results in increased abundance of Manganese (PMID 23764462)
- NFKBIA protein affects the reaction [Manganese results in increased expression of NOS2 mRNA] (PMID 16168523)
- NFKBIA protein affects the reaction [Manganese results in increased expression of NOS2 protein] (PMID 16168523)
- 2-(2-amino-3-methoxyphenyl)-4H-1-benzopyran-4-one inhibits the reaction [Manganese results in increased expression of NOS2 mRNA] (PMID 16417967)
- 2-(2-amino-3-methoxyphenyl)-4H-1-benzopyran-4-one inhibits the reaction [Manganese results in increased expression of NOS2 protein] (PMID 16417967)
- 2-(4-morpholinyl)-8-phenyl-4H-1-benzopyran-4-one inhibits the reaction [Manganese results in increased expression of NOS2 mRNA] (PMID 16417967)
- 2-(4-morpholinyl)-8-phenyl-4H-1-benzopyran-4-one inhibits the reaction [Manganese results in increased expression of NOS2 protein] (PMID 16417967)
- [manganese chloride results in increased abundance of Manganese] which results in increased expression of NOS2 mRNA (PMID 34018660)
- [manganese chloride results in increased abundance of Manganese] which results in increased expression of NOS2 protein (PMID 34018660)
- pyrazolanthrone inhibits the reaction [Manganese results in increased expression of NOS2 mRNA] (PMID 16417967)
- pyrazolanthrone inhibits the reaction [Manganese results in increased expression of NOS2 protein] (PMID 16417967)
- Melatonin affects the reaction [Manganese results in decreased expression of NR4A2 protein] (PMID 38563506)
- NR4A2 protein affects the reaction [Manganese affects the expression of PCNA mRNA] (PMID 38563506)
- NR4A2 protein affects the reaction [Manganese affects the expression of PCNA protein] (PMID 38563506)
- NR4A2 protein affects the reaction [Melatonin affects the reaction [Manganese affects the expression of PCNA mRNA]] (PMID 38563506)
- NR4A2 protein affects the reaction [Melatonin affects the reaction [Manganese affects the expression of PCNA protein]] (PMID 38563506)
- benzyloxycarbonylvalyl-alanyl-aspartyl fluoromethyl ketone promotes the reaction [[manganese chloride results in increased abundance of Manganese] which results in decreased expression of NTF3 protein] (PMID 31676349)
- [manganese chloride results in increased abundance of Manganese] which results in decreased expression of NTF3 protein (PMID 31676349)
- benzyloxycarbonylvalyl-alanyl-aspartyl fluoromethyl ketone inhibits the reaction [[manganese chloride results in increased abundance of Manganese] which results in decreased expression of NTRK3 protein] (PMID 31676349)
- [manganese chloride results in increased abundance of Manganese] which results in decreased expression of NTRK3 protein (PMID 31676349)
- Melatonin affects the reaction [Manganese affects the expression of PCNA mRNA] (PMID 38563506)
- Melatonin affects the reaction [Manganese affects the expression of PCNA protein] (PMID 38563506)
- [manganese chloride results in increased abundance of Manganese] which results in decreased expression of PHRF1 mRNA (PMID 35690225)
- [manganese chloride results in increased abundance of Manganese] affects the reaction [STAT3 protein binds to PPARGC1A protein] (PMID 34018660)
